iCstrKCNa01FB23 (BioModels MODEL2304270005): Nucleotide metabolism
Organism: Corynebacterium striatum
64 reactions and 41 genes.

- AMP + ATP ⇌ 2 ADP in the cytosol. Adenylate kinase (EC 2.7.4.3), encoded by WP_086892064.
- Adenine + 5-Phospho-alpha-D-ribose 1-diphosphate → AMP + Diphosphate in the cytosol. Adenine phosphoribosyltransferase (EC 2.4.2.8), encoded by WP_086891286.
- ATP + CMP ⇌ ADP + CDP in the cytosol. Cytidylate kinase (CMP) (EC 2.7.4.25), encoded by WP_086892415.
- ATP + CDP ⇌ ADP + CTP in the cytosol. Nucleoside-diphosphate kinase (ATP:CDP) (EC 2.7.4.6), encoded by WP_034657564.
- CTP + H2O → CDP + H+ + Phosphate in the cytosol. Nucleoside-triphosphatase (CTP) (EC 3.6.1.5), encoded by WP_086891842.
- CDP + Reduced thioredoxin → DCDP + H2O + Oxidized thioredoxin in the cytosol. Ribonucleoside-diphosphate reductase (CDP) (EC 1.17.4.1), encoded by WP_086890559 or WP_086890791 or (WP_046645813 and WP_086890792) or (WP_086890792 and WP_086890861).
- ATP + DCMP ⇌ ADP + DCDP in the cytosol. Cytidylate kinase (dCMP) (EC 2.7.4.25), encoded by WP_086892415.
- ATP + DCDP ⇌ ADP + DCTP in the cytosol. Nucleoside-diphosphate kinase (ATP:dCDP) (EC 2.7.4.6), encoded by WP_034657564.
- DCTP + H2O → DCMP + H+ + Diphosphate in the cytosol. Nucleoside triphosphate pyrophosphorylase (dctp) (EC 3.6.1.65), encoded by WP_086891482 or WP_086891609 or WP_086891703.
- CTP + H2O → CMP + H+ + Diphosphate in the cytosol. Nucleoside triphosphate pyrophosphorylase (ctp) (EC 3.6.1.8), encoded by WP_086891482 or WP_086891609 or WP_086891703.
- CTP + Reduced thioredoxin → DCTP + H2O + Oxidized thioredoxin in the cytosol. Ribonucleoside triphosphate reductase  CTP (EC 1.17.4.2), encoded by WP_086892090.
- ATP + DAMP ⇌ ADP + DADP in the cytosol. Deoxyadenylate kinase (EC 2.7.4.3), encoded by WP_086890480.
- ATP + DADP ⇌ ADP + DATP in the cytosol. Nucleoside-diphosphate kinase (ATP:dADP) (EC 2.7.4.6), encoded by WP_034657564.
- ATP + DGMP ⇌ ADP + DGDP in the cytosol. Deoxyguanylate kinase (dGMP:ATP) (EC 2.7.4.8), encoded by WP_086891460.
- ATP + DGDP ⇌ ADP + DGTP in the cytosol. Nucleoside-diphosphate kinase (ATP:dGDP) (EC 2.7.4.6), encoded by WP_034657564.
- DGTP + H2O → Deoxyguanosine + Inorganic triphosphate in the cytosol. Nucleoside triphosphate tripolyhydrolase (EC 3.1.5.1), encoded by WP_086890949.
- ATP + Guanosine → ADP + GMP + H+ in the cytosol. Guanosine kinase (EC 2.7.1.73), no gene assigned.
- ATP + GMP ⇌ ADP + GDP in the cytosol. Guanylate kinase (GMP:ATP) (EC 2.7.4.8), encoded by WP_086891460.
- Guanine + 5-Phospho-alpha-D-ribose 1-diphosphate → GMP + Diphosphate in the cytosol. Guanine phosphoribosyltransferase (EC 2.4.2.8), encoded by WP_086890390.
- H2O + Inosine → Hypoxanthine + D-Ribose in the cytosol. Inosine hydrolase (EC 3.2.2.8), encoded by WP_086891423.
- Hypoxanthine + 5-Phospho-alpha-D-ribose 1-diphosphate → IMP + Diphosphate in the cytosol. Hypoxanthine phosphoribosyltransferase (Hypoxanthine) (EC 2.4.2.8), encoded by WP_086890390 or WP_086890697.
- L-Aspartate + GTP + IMP → N6-(1,2-Dicarboxyethyl)-AMP + GDP + 2 H+ + Phosphate in the cytosol. Adenylosuccinate synthase (EC 6.3.4.4), encoded by WP_086890657.
- N6-(1,2-Dicarboxyethyl)-AMP ⇌ AMP + Fumarate in the cytosol. Adenylsuccinate lyase (EC 4.3.2.2), encoded by WP_086890748.
- H2O + IMP + NAD+ → H+ + NADH + Xanthosine 5'-phosphate in the cytosol. IMP dehydrogenase (EC 1.1.1.205), encoded by WP_086891501 or (WP_086892032 and WP_086892033).
- ATP + L-Glutamine + H2O + Xanthosine 5'-phosphate → AMP + L-Glutamate + GMP + 2 H+ + Diphosphate in the cytosol. GMP synthase (EC 6.3.5.2), encoded by WP_086892484.
- ATP + GDP ⇌ ADP + GTP in the cytosol. Nucleoside-diphosphate kinase (ATP:GDP) (EC 2.7.4.6), encoded by WP_034657564.
- ATP + UDP ⇌ ADP + UTP in the cytosol. Nucleoside-diphosphate kinase (ATP:UDP) (EC 2.7.4.6), encoded by WP_034657564.
- H2O + UTP → H+ + Diphosphate + UMP in the cytosol. Nucleoside triphosphate pyrophosphorylase (utp) (EC 3.6.1.8), encoded by WP_086891703.
- H2O + UMP → Phosphate + Uridine in the cytosol. 5'-nucleotidase (UMP) (EC 3.1.3.5), encoded by WP_086890447.
- H2O + Uridine → D-Ribose + Uracil in the cytosol. Uridine hydrolase (EC 3.2.2.3), encoded by WP_086891185.
- 5-Phospho-alpha-D-ribose 1-diphosphate + Uracil → Diphosphate + UMP in the cytosol. Uracil phosphoribosyltransferase (EC 2.4.2.9), encoded by WP_086891466 or WP_086891967 or WP_086892518.
- ATP + UMP ⇌ ADP + UDP in the cytosol. UMP kinase (EC 2.7.4.4), encoded by WP_049063482 or WP_086892415.
- ATP + Uridine → ADP + H+ + UMP in the cytosol. Uridine kinase  ATPUridine (EC 2.7.1.48), encoded by WP_086892518.
- GTP + Uridine → GDP + H+ + UMP in the cytosol. Uridine kinase (GTP:Uridine) (EC 2.7.1.48), encoded by WP_086892518.
- Reduced thioredoxin + UTP → DUTP + H2O + Oxidized thioredoxin in the cytosol. Ribonucleoside triphosphate reductase  UTP (EC 1.17.4.2), encoded by WP_086892090.
- DUTP + H2O → DUMP + H+ + Diphosphate in the cytosol. DUTP diphosphatase (EC 3.6.1.23), encoded by WP_086891262 or WP_086891703.
- DUMP + H2O → Deoxyuridine + Phosphate in the cytosol. 5'-nucleotidase (dUMP) (EC 3.1.3.89), encoded by WP_086890447.
- ATP + Deoxyuridine → ADP + DUMP + H+ in the cytosol. Deoxyuridine kinase (ATP:Deoxyuridine) (EC 2.7.1.21), no gene assigned.
- DUMP + 5,10-Methylenetetrahydrofolate → 7,8-Dihydrofolate + DTMP in the cytosol. Thymidylate synthase (EC 2.1.1.45), encoded by WP_086891189 or WP_086891774.
- ATP + DTMP ⇌ ADP + DTDP in the cytosol. DTMP kinase (EC 2.7.4.9), encoded by WP_086891850.
- ATP + DTDP ⇌ ADP + DTTP in the cytosol. Nucleoside-diphosphate kinase (ATP:dTDP) (EC 2.7.4.6), encoded by WP_034657564.
- DTMP + H2O → Phosphate + Thymidine in the cytosol. 5'-nucleotidase (dTMP) (EC 3.1.3.89), encoded by WP_086890447.
- ATP + Thymidine → ADP + DTMP + H+ in the cytosol. Thymidine kinase (ATP:thymidine) (EC 2.7.1.21), no gene assigned.
- ATP + DUDP ⇌ ADP + DUTP in the cytosol. Nucleoside-diphosphate kinase (ATP:dUDP) (EC 2.7.4.6), encoded by WP_034657564.
- H2O + UMP → Phosphate + Uridine in the periplasm. 5'-nucleotidase (UMP) (EC 3.1.3.5), encoded by WP_086891288.
- CMP + H2O → Cytidine + Phosphate in the cytosol. 5'-nucleotidase (CMP) (EC 3.1.3.91), no gene assigned.
- Cytidine + H2O → Cytosine + D-Ribose in the cytosol. Cytidine hydrolase (EC 3.2.2.8), encoded by WP_086891185.
- ATP + Cytidine → ADP + CMP + H+ in the cytosol. ATP:cytidine 5'-phosphotransferase (EC 2.7.1.48), encoded by WP_086892518.
- Cytidine + GTP → CMP + GDP + H+ in the cytosol. Cytidine kinase (GTP) (EC 2.7.1.48), encoded by WP_086892518.
- ATP + H2O → ADP + H+ + Phosphate in the cytosol. Nucleoside-triphosphatase (ATP) (EC 3.6.4.9), encoded by WP_086890636 or WP_086891395 or WP_086891842.
- GTP + H2O → GDP + H+ + Phosphate in the cytosol. Nucleoside-triphosphatase (GTP) (EC 3.6.5.6), encoded by WP_086891842.
- H2O + XTP → H+ + Diphosphate + Xanthosine 5'-phosphate in the cytosol. Nucleoside triphosphate pyrophosphorylase (xtp) (EC 3.6.1.66), encoded by WP_086890803.
- GTP + H2O → GMP + H+ + Diphosphate in the cytosol. Nucleoside triphosphate pyrophosphorylase (gtp) (EC 3.6.1.8), encoded by WP_086891703 or WP_086892305.
- ATP + H2O → AMP + H+ + Diphosphate in the cytosol. Nucleoside triphosphate pyrophosphorylase (atp) (EC 3.6.1.8), encoded by WP_086891703.
- ADP + Reduced thioredoxin → DADP + H2O + Oxidized thioredoxin in the cytosol. Ribonucleoside-diphosphate reductase (ADP) (EC 1.17.4.1), encoded by WP_086890559 or WP_086890791 or WP_086890861.
- GDP + Reduced thioredoxin → DGDP + H2O + Oxidized thioredoxin in the cytosol. Ribonucleoside-diphosphate reductase (GDP) (EC 1.17.4.1), encoded by WP_086890559 or WP_086890791 or (WP_046645813 and WP_086890792).
- Reduced thioredoxin + UDP → DUDP + H2O + Oxidized thioredoxin in the cytosol. Ribonucleoside-diphosphate reductase (UDP) (EC 1.17.4.1), encoded by WP_086890559 or WP_086890791 or WP_086890861.
- ATP + Reduced thioredoxin → DATP + H2O + Oxidized thioredoxin in the cytosol. Ribonucleoside triphosphate reductase  ATP (EC 1.17.4.2), encoded by WP_086892090.
- GTP + Reduced thioredoxin → DGTP + H2O + Oxidized thioredoxin in the cytosol. Ribonucleoside triphosphate reductase  GTP (EC 1.17.4.2), encoded by WP_086892090.
- 5-Phospho-alpha-D-ribose 1-diphosphate + Xanthine → Diphosphate + Xanthosine 5'-phosphate in the cytosol. Xanthine phosphoribosyltransferase (EC 2.4.2.8), encoded by WP_086890390.
- ATP + H2O → ADP + H+ + Phosphate in the cytosol. ATP maintenance requirement (EC 3.6.4.9), spontaneous (no gene).
- ATP + IDP → ADP + ITP in the cytosol. Nucleoside diphosphate kinase  ATPIDP (EC 2.7.4.6), encoded by WP_034657564.
- H2O + ITP → H+ + IDP + Phosphate in the cytosol. Nucleoside-triphosphatase (ITP) (EC 3.6.1.5), encoded by WP_086891842.
- H2O + ITP → H+ + IMP + Diphosphate in the cytosol. Nucleoside triphosphate pyrophosphorylase (itp) (EC 3.6.1.8), encoded by WP_086890803.

Genes: WP_086892064, WP_086891286, WP_086890748, WP_086890657, WP_086891185, WP_086892518, WP_086892415, WP_086890480, WP_086891460, WP_086891850, WP_086891262, WP_086891703, WP_086892484, WP_086890390, WP_086890697, WP_086891501, WP_086892032, WP_086892033, WP_086891423, WP_034657564, WP_086890447, WP_086891288, WP_086890636, WP_086891395, WP_086891842, WP_086890803, WP_086892305, WP_086891482, WP_086891609, WP_086890949, WP_086890559, WP_086890791, WP_086890861, WP_046645813, WP_086890792, WP_086892090, WP_086891189, WP_086891774, WP_049063482, WP_086891466, WP_086891967